EC 1.14.14.143: (+)-menthofuran synthase (BRENDA)
Synonyms: (+)-MFS, (+)-pulegone-9-hydroxylase, EC 1.14.13.104, menthofuran synthase, MFS
KEGG pathways: Biosynthesis of secondary metabolites; Monoterpenoid biosynthesis
MetaCyc pathways: menthol biosynthesis

Protein in Mentha x piperita: cv. Black Mitcham [Mahmoud 2001]; studied in [Bertea 2001]; cv. Black Mitcham, gene mfs [Mahmoud 2003]; Q947B7 [Lange 2011]; cv. Kukrail [Kumar 2014]; Q947B7 (i.e. Mantha piperita) [Nazari 2017]
Natural substrates and products in Mentha x piperita: (+)-pulegone + [reduced NADPH-hemoprotein reductase] + O2 -> (+)-menthofuran + [oxidized NADPH-hemoprotein reductase] + H2O (the principal pathway for monoterpene biosynthesis in peppermint, overview) [Mahmoud 2001]; (+)-pulegone + [reduced NADPH-hemoprotein reductase] + O2 -> (+)-menthofuran + [oxidized NADPH-hemoprotein reductase] + H2O [Bertea 2001, Lange 2011, Kumar 2014, Nazari 2017]; (+)-pulegone + [reduced NADPH-hemoprotein reductase] + O2 -> (+)-menthofuran + [oxidized NADPH-hemoprotein reductase] + H2O (pathways for monoterpene biosynthesis in peppermint, overview) [Mahmoud 2003]; regulation of pulegone metabolism involves menthofuran, the flux of (+)-pulegone through pulegone reductase correlates negatively with the essential oil content of menthofuran, such that menthofuran, and pulegone increase, or decrease, in concert, overview, although (+)-menthofuran does not inhibit (+)-pulegone reductase activity, stem feeding with menthofuran selectively decreases enzyme transcript levels in immature leaves, thereby accounting for decreased reductase activity and increased pulegone content, overview [Mahmoud 2003]
Substrates and products in Mentha x piperita: (+)-pulegone + [reduced NADPH-hemoprotein reductase] + O2 -> (+)-menthofuran + [oxidized NADPH-hemoprotein reductase] + H2O [Mahmoud 2001, Mahmoud 2003]; (+)-pulegone + [reduced NADPH-hemoprotein reductase] + O2 -> (+)-menthofuran + [oxidized NADPH-hemoprotein reductase] + H2O (hydroxylation of the syn-methyl group of (+)-pulegone, spontaneous intramolecular cyclization to the hemiketal, and dehydration to the furan) [Bertea 2001]
Cofactors in Mentha x piperita: cytochrome P450 (a cytochrome P450 monooxygenase) [Bertea 2001]; cytochrome P-450 [Kumar 2014, Nazari 2017]; NADPH-hemoprotein reductase (A flavoprotein containing both FMN and FAD. This enzyme catalyses the transfer of electrons from NADPH, an obligatory two-electron donor, to microsomal P-450 monooxygenases, EC 1.14.14._) [Kumar 2014, Nazari 2017]
Metals and ions in Mentha x piperita: Mg2+ [Mahmoud 2001]; Fe2+ [Bertea 2001]; Mn2+ (induces the enzyme pathway) [Nazari 2017]
Function in Mentha x piperita: metabolism (the enzyme is involved in the terpene biosynthesis pathway, overview) [Kumar 2014]
Expression in Mentha x piperita: up-regulated (Mn2+ induces the enzyme pathway, the expression level of Mfs is significantly higher in the leaves of the 0.04 mM-treated plants than the control and other treatments groups, transcriptome analysis, detailed overview) [Nazari 2017]
Localisation in Mentha x piperita: microsome [Bertea 2001, Mahmoud 2003]
Source tissue in Mentha x piperita: leaf [Mahmoud 2001, Bertea 2001, Mahmoud 2003, Kumar 2014, Nazari 2017]; plant oil gland (secretory cells) [Bertea 2001]; secretory cell [Bertea 2001]; flower [Kumar 2014]; seedling [Kumar 2014]
Variants in Mentha x piperita: expression of a homologous antisense version of the menthofuran synthase cDNA, both driven by the CaMV 35S promoter, in Mentha x piperita plants leads to altered essential oil composition very similar in composition to the DXR46 plant transformed with the sense version of the reductoisomerase, overview [Mahmoud 2001]; overexpression and cosuppression of mfs results in the respective increase or decrease in the production of menthofuran [Mahmoud 2003]; hybrid cross-breading of menthofuran-rich Mentha piperita cv. Kukrail with Mentha arvensis cv. Kosi, which does not produce menthofuran, leads to plants with altered oil quality, chemoprofiling of essential oil, altered phenotype of genotype CIMAP-Patra, overview [Kumar 2014]
Cloning in Mentha x piperita: expression of a homologous antisense version of the menthofuran synthase cDNA, both driven by the CaMV 35S promoter, in Mentha x piperita plants using Agrobacterium tumefaciens strain EHA105 transfection method [Mahmoud 2001]; gene mfs, expression under control of the CaMV 35S promoter in transformed peppermint plants [Mahmoud 2003]; real-time PCR-based transcript profiling of key terpenoid pathway genes, i.e. menthofuran synthase, pulegone reductase and menthol dehydrogenase, correlated with the menthofuran-rich phenotype in var. CIMAP-Patra [Kumar 2014]; semi-quantitative RT-PCR enzyme expressioon analysis [Nazari 2017]
Names used in Mentha x piperita: (+)-MFS [Mahmoud 2001]; menthofuran synthase [Mahmoud 2001, Bertea 2001, Kumar 2014, Nazari 2017]; MFS [Mahmoud 2001, Mahmoud 2003, Lange 2011, Kumar 2014, Nazari 2017]; (+)-pulegone-9-hydroxylase [Bertea 2001]

Protein in Mentha pulegium: studied in [Bertea 2001]
Natural substrates and products in Mentha pulegium: (+)-pulegone + [reduced NADPH-hemoprotein reductase] + O2 -> (+)-menthofuran + [oxidized NADPH-hemoprotein reductase] + H2O [Bertea 2001]
Substrates and products in Mentha pulegium: (+)-pulegone + [reduced NADPH-hemoprotein reductase] + O2 -> (+)-menthofuran + [oxidized NADPH-hemoprotein reductase] + H2O (hydroxylation of the syn-methyl group of (+)-pulegone, spontaneous intramolecular cyclization to the hemiketal, and dehydration to the furan; product: GC-MS product analysis) [Bertea 2001]
Cofactors in Mentha pulegium: cytochrome P450 (a cytochrome P450 monooxygenase) [Bertea 2001]; FAD [Bertea 2001]; FMN [Bertea 2001]
Metals and ions in Mentha pulegium: Fe2+ [Bertea 2001]
Localisation in Mentha pulegium: microsome [Bertea 2001]
Source tissue in Mentha pulegium: leaf [Bertea 2001]; plant oil gland (secretory cells) [Bertea 2001]; secretory cell [Bertea 2001]
Subunits in Mentha pulegium: x * 55360, sequence calculation [Bertea 2001]
Molecular weight in Mentha pulegium: 55360 Da (x * 55360, sequence calculation) [Bertea 2001]
pH optimum in Mentha pulegium: 7.4 (assay at) [Bertea 2001]
Temperature optimum in Mentha pulegium: 30 °C (assay at) [Bertea 2001]
Cloning in Mentha pulegium: DNA and amino acid sequence determinationand analysis, functional expression in Saccharomyces cerevisiae strains WAT11U and WAT21U, which constitutively express two different isoforms of the Arabidposis thaliana NADPH-cytochrome P450 reductase, and in Escherichia coli strain JM109 [Bertea 2001]
Names used in Mentha pulegium: (+)-pulegone-9-hydroxylase [Bertea 2001]; menthofuran synthase [Bertea 2001]

Protein in Mentha aquatica: studied in [Atsbaha Zebelo 2011]
Natural substrates and products in Mentha aquatica: (+)-pulegone + [reduced NADPH-hemoprotein reductase] + O2 -> (+)-menthofuran + [oxidized NADPH-hemoprotein reductase] + H2O [Atsbaha Zebelo 2011]
Names used in Mentha aquatica: MFS [Atsbaha Zebelo 2011]

Protein in no activity in Mentha arvensis cv. Kosi: studied in [Kumar 2014]

References:
[Mahmoud 2001] Mahmoud, S.S.; Croteau, R.B. Metabolic engineering of essential oil yield and composition in mint by altering expression of deoxyxylulose phosphate reductoisomerase and menthofuran synthase (2001), Proc. Natl. Acad. Sci. USA, 98, 8915-8920.
[Bertea 2001] Bertea, C.M.; Schalk, M.; Karp, F.; Maffei, M.; Croteau, R. Demonstration that menthofuran synthase of mint (Mentha) is a cytochrome P450 monooxygenase: cloning, functional expression, and characterization of the responsible gene (2001), Arch. Biochem. Biophys., 390, 279-286.
[Mahmoud 2003] Mahmoud, S.S.; Croteau, R.B. Menthofuran regulates essential oil biosynthesis in peppermint by controlling a downstream monoterpene reductase (2003), Proc. Natl. Acad. Sci. USA, 100, 14481-14486.
[Atsbaha Zebelo 2011] Atsbaha Zebelo, S.; Bertea, C.M.; Bossi, S.; Occhipinti, A.; Gnavi, G.; Maffei, M.E. Chrysolina herbacea modulates terpenoid biosynthesis of Mentha aquatica L (2011), PLoS ONE, 6, e17195.
[Lange 2011] Lange, B.M.; Mahmoud, S.S.; Wildung, M.R.; Turner, G.W.; Davis, E.M.; Lange, I.; Baker, R.C.; Boydston, R.A.; Croteau, R.B. Improving peppermint essential oil yield and composition by metabolic engineering (2011), Proc. Natl. Acad. Sci. USA, 108, 16944-16949.
[Kumar 2014] Kumar, B.; Shukla, A.; Samad, A. Development and characterization of the menthofuran-rich inter-specific hybrid peppermint variety CIMAP-Patra (2014), Mol. Breed., 34, 717-724 .
[Nazari 2017] Nazari, M.; Zarinkamar, F.; Soltani, B.M. Physiological, biochemical and molecular responses of Mentha aquatica L. to manganese (2017), Plant Physiol. Biochem., 120, 202-212 .